# HexR regulon

Organism: Vibrio splendidus LGP32
Source: RegPrecise 3
Regulator type: Transcription factor
Regulation mode: repressor (activator)
Size: 15 genes in 12 operons
Method: comparative genomics reconstruction; positions are relative to the first gene's start codon

Regulated operons:
- gpmM. Site: TGTAGTAAAATTACG at -64 (score 5.2). Genes: gpmM (VS_0235): 2,3-bisphosphoglycerate-independent phosphoglycerate mutase (EC 5.4.2.1).
- ppc. Sites: TGTAATTAAATTTCA at -173 (score 5.3); TGTAATTTTTTTACG at -28 (score 5). Genes: ppc (VS_2890): Phosphoenolpyruvate carboxylase (EC 4.1.1.31).
- nirB-nirD. Site: CGTAATTGATTTACA at -85 (score 4.7). Genes: nirB (VS_II0668): Nitrite reductase [NAD(P)H] large subunit (EC 1.7.1.4); nirD (VS_II0669): Nitrite reductase [NAD(P)H] small subunit (EC 1.7.1.4).
- pckA. Site: CGTAATAAAATCACC at -242 (score 4.4). Genes: pckA (VS_0131): Phosphoenolpyruvate carboxykinase [ATP] (EC 4.1.1.49).
- ygaW. Site: TGTTGTTTAATTACG at -247 (score 4.7). Genes: ygaW (VS_1130): Putative inner membrane protein.
- pepD. Sites: TGTAAAATAATTCCA at -605 (score 4.5); CGTAATTAAATTACA at -256 (score 5.5). Genes: pepD (VS_2422): Aminoacyl-histidine dipeptidase (Peptidase D) (EC 3.4.13.3).
- gltB-gltD. Site: TGAAAAAAAATTACA at -484 (score 4.7). Genes: gltB (VS_0474): Glutamate synthase [NADPH] large chain (EC 1.4.1.13); gltD (VS_0473): Glutamate synthase [NADPH] small chain (EC 1.4.1.13).
- glgC-glgA. Site: TGTAACTTAATTAAA at -366 (score 4.5). Genes: glgC (VS_1082): Glucose-1-phosphate adenylyltransferase (EC 2.7.7.27); glgA (VS_1083): Glycogen synthase, ADP-glucose transglucosylase (EC 2.4.1.21).
- pgi. Site: TGAAAAAAAATTACA at -143 (score 4.7). Genes: pgi (VS_0288): Glucose-6-phosphate isomerase (EC 5.3.1.9).
- grcA. Site: TGTAGTAAATTTACA at -250 (score 5). Genes: grcA (VS_0498): Autonomous glycyl radical cofactor.
- ptsG. Sites: TGTAATTTTGTTACT at -322 (score 4.5); TGAAACTAAATTTCG at -172 (score 4.1). Genes: ptsG (VS_1032): PTS system, glucose-specific IIB component (EC 2.7.1.69) / PTS system, glucose-specific IIC component (EC 2.7.1.69).
- tpiA. Site: TGTTATATTATTTCG at -70 (score 4.1). Genes: tpiA (VS_2912): Triosephosphate isomerase (EC 5.3.1.1).

Biological process: Central carbohydrate metabolism
Effector: 2-keto-3-deoxy-6-phosphogluconate
Regulator family: RpiR
Regulator locus tag: VS_1834
Regulog: HexR - Vibrionales
